Methanofuran (cpd00643) in ModelSEED biochemistry

formula C34H40N4O15, charge -4, mass 744.0; SMILES [NH3+]Cc1cc(COc2ccc(CCNC(=O)CC[C@H](NC(=O)CC[C@H](NC(=O)CCC(C(=O)[O-])C(CCC(=O)[O-])C(=O)[O-])C(=O)[O-])C(=O)[O-])cc2)co1; InChIKey CKRUWFDORAQSRC-HDLCADABSA-J

Synonyms: Carbon dioxide reduction factor

KEGG C00862; MetaCyc CPD-17181

Formed in:
- H2O + Formylmethanofuran + A <=> CO2 + Methanofuran + AH2 (rxn06294, EC 1.2.99.5)
- H2O + Formylmethanofuran => Formate + Methanofuran (rxn07849, EC 1.2.99.5)
- H2O + NAD + Formylmethanofuran => NADH + CO2 + Methanofuran (rxn11938, EC 1.2.99.5)
Consumed in:
- Methanofuran + 5-Formyl-H4MPT => H+ + Formylmethanofuran + H4MPT (rxn02431, EC 2.3.1.101)